EC 6.3.5.3, phosphoribosylformylglycinamidine synthase (SABIO-RK enzyme)
Other names: N2-formyl-N1-(5-phospho-D-ribosyl)glycinamide:L-glutamine amido-ligase (ADP-forming); phosphoribosylformylglycinamidine synthetase; formylglycinamide ribonucloetide amidotransferase; phosphoribosylformylglycineamidine synthetase; FGAM synthetase; FGAR amidotransferase; 5'-phosphoribosylformylglycinamide:L-glutamine amido-ligase (ADP-forming); 2-N-formyl-1-N-(5-phospho-D-ribosyl)glycinamide:L-glutamine amido-ligase (ADP-forming)
Class: Ligases > Forming carbon-nitrogen bonds > Carbon--nitrogen ligases with glutamine as amido-N-donor

Reactions measured:
- ATP + H2O + L-Glutamine + 5'-Phosphoribosyl-N-formylglycinamide <-> ADP + Phosphate + L-Glutamate + 2-(Formamido)-N1-(5'-phosphoribosyl)acetamidine
- ATP + H2O + NH3 + 5'-Phosphoribosyl-N-formylglycinamide <-> ADP + Phosphate + 2-(Formamido)-N1-(5'-phosphoribosyl)acetamidine